Complex: Cubam cobalamin uptake receptor complex
Organism: Homo sapiens
Complex Portal accession: CPX-5774
Also called: Vitamin B12 uptake receptor complex; Cobalamin (vitamin B12)-intrinsic factor receptor
Assembly: Heterotetramer

Endocytic receptor essential for intestinal vitamin B12 (B12/cobalamin, CHEBI:30411) uptake and for protein reabsorption from the kidney filtrate. B12, bound to the carrier protein CBLIF (P27352), docks to the receptor and is then internalized via receptor-mediated endocytosis.

Properties: The head of the cubilin trimer is formed by a three-turn intertwined beta-helix, which irreversibly interlocks the three CBN chains. Each trimer is anchored to the apical membrane via docking to a corresponding beta-helix domain of the type-1 transmembrane protein AMN. Ca2+-binding is important for the structural integrity of the CBN trimer by stabilising individual domains (CUB and EGF-like) and/or by mediating interactions between CBN chains.

Gene Ontology: cobalamin transport (GO:0015889); apical plasma membrane (GO:0016324); endocytic vesicle (GO:0030139); membrane (GO:0016020); cobalamin binding (GO:0031419); receptor complex (GO:0043235)

Components:
- calcium(2+) (CHEBI:29108), 12 copies
- CUBN (Cubilin, UniProt O60494), 3 copies
- AMN (Protein amnionless, UniProt Q9BXJ7), 1 copy

Disease: Recessive hereditary megaloblastic anemia 1 (RH-MGA1) [Orphanet:139373]: caused by selective malabsorption of vitamin B12. Defects in vitamin B12 absorption lead to impaired function of thymidine synthase. As a consequence DNA synthesis is interrupted. Rapidly dividing cells involved in erythropoiesis are particularly affected.
Reactome: R-HSA-264830
PDB structures: 6gje
Evidence: physical interaction evidence used in manual assertion (ECO:0000353); intact:EBI-25591944
References: PMID 30523278, PMID 14576052